# The NhaC Na+:H+ Antiporter (NhaC) Family (TC 2.A.35)

Transporter Classification Database family. Class 2: Electrochemical Potential-driven Transporters; subclass 2.A: Porters (uniporters, symporters, antiporters). Superfamily: IT Superfamily. 13 transport systems.

2.A.35.1.1  Na+:H+ antiporter (Ito et al. 1997).
  Example: NhaC of Bacillus firmus [Bacteria]
  Substrates: sodium(1+), hydron
  Protein: nhaC (P27611) - Na(+)/H(+) antiporter NhaC - Alkalihalophilus pseudofirmus (strain ATCC BAA-2126 / JCM 17055 / OF4) (Bacillus pseudofirmus) - 12 TMS - Cell membrane / Multi-pass membrane protein
  PMIDs: 1660475, 9190799
  Pfam: PF03553

2.A.35.1.2  Malate + H+: lactate + Na+ antiporter, MleN or YqkI of 468 aas and 12 TMSs in a 6 + 6 TMS arrangement (Wei et al. 2000).
  Example: MleN (YqkI) of Bacillus subtilis [Bacteria]
  Substrates: sodium(1+), hydron, malate(2-), lactate
  Protein: mleN (P54571) - Malate-2H(+)/Na(+)-lactate antiporter - Bacillus subtilis (strain 168) - 12 TMS - Cell membrane / Multi-pass membrane protein
  PMIDs: 8969508, 9384377, 10903309
  Pfam: PF03553

2.A.35.1.3  The putative tyrosine permease, TyrT, of 472 aas and 12 TMSs. Also called NhaC2 (Panina et al., 2003; Rodionov et al. 2004).
  Example: TyrT of Enterococcus faecalis (Q838N7) [Bacteria]
  Substrates: tyrosine
  Protein: Q838N7 - TyrT aka NhaC-1 - Enterococcus faecalis (Streptococcus faecalis) - 13 TMS - Cytoplasm
  PMIDs: 12663927
  Pfam: PF03553

2.A.35.1.4  The arginine/ornithine antiporter ArcD (Wimmer et al. 2008)
  Example: ArcD of Halobacterium salinarum (BOR9X2) [Archaea]
  Substrates: ornithine, arginine
  Protein: arcD (B0R9X2) - Arginine/ornithine antiporter ArcD - Halobacterium salinarum (strain ATCC 29341 / DSM 671 / R1) - 10 TMS - Membrane / Multi-pass membrane protein
  PMIDs: 18313895
  Pfam: PF03553

2.A.35.1.5  The putative methionine porter, MetT. Regulated by S-adenosylmethionine-dependent repressor MetJ (Rodionov et al. 2011).
  Example: MetT of Shewanella oneidensis (Q8EHX2) [Proteobacteria, Firmicutes]
  Substrates: methionine
  Protein: Q8EHX2 - Na+/H+ antiporter family protein - shewanella oneidensis - 12 TMS - Membrane / Multi-pass membrane protein
  PMIDs: 12368813
  Pfam: PF03553

2.A.35.1.6  YheL; TyrT, putative tyrosine uptake cation symporter; NhaC, putative Na+/H+ antiporter (Sodium/hydrogen antiporter) (Rodionov et al. 2004).
  Example: NhaC of Bacillus subtilis [Bacilli]
  Substrates: sodium(1+), hydron
  Protein: nhaC (O07553) - Na(+)/H(+) antiporter NhaC - Bacillus subtilis (strain 168) - 12 TMS - Cell membrane / Multi-pass membrane protein
  PMIDs: 9579061, 9384377, 10735849, 10903309, 11274110
  Pfam: PF03553

2.A.35.1.7  Predicted to be a tyrosine uptake cation symporter, TyrT or NhaC, of 459 aas and 12 TMSs (Rodionov et al. 2004).
  Example: TyrT of Neisseria meningitidis
  Protein: Q9K0P9 - Na+/H+ antiporter - Neisseria meningitidis serogroup B (strain MC58) - 12 TMS

2.A.35.1.8  Predicted methionine uptaie cation symporter, MetT, of 433 aas and 12 TMSs (Rodionov et al. 2004).
  Example: MetT of Bacteroides thetaiotaomicron
  Substrates: L-methionine
  Protein: Q8A897 - Putative Na+/H+ antiporter - Bacteroides thetaiotaomicron (strain ATCC 29148 / DSM 2079 / NCTC 10582 / E50 / VPI-5482) - 12 TMS

2.A.35.1.9  Predicted methioine:cation symporter of 459 aas and 12 TMSs, MetT (Rodionov et al. 2004). Also called NhaC.
  Example: MetT of Staphylococcus aureus
  Substrates: L-methionine
  Protein: T1YBZ7 - Na+/H+ antiporter nhaC - Staphylococcus aureus subsp. aureus CN1 - 12 TMS

2.A.35.2.1  Na+/H+ antiporter of the NhaC familyArchaeaNhaC homologue of Methanococcus maripaludis (Q6LZF0)
  Substrates: sodium(1+), hydron
  Protein: Q6LZF0 - NhaC homologue - Methanococcus maripaludis - 14 TMS - Secreted
  PMIDs: 15466049
  Pfam: PF03553

2.A.35.2.2  Putative lysine transporter, LysW. Regulated by Lysine riboswitch (Rodionov et al. 2003)
  Example: LysW of Shewanella oneidensis (Q8EI43) [Bacteria]
  Substrates: lysine
  Protein: Q8EI43 - LysW - Shewanella oneidensis - 11 TMS - Cell membrane / Multi-pass membrane protein
  PMIDs: 12368813
  Pfam: PF03553

2.A.35.2.3  The NhaC Na+:H+ antiporter, G1-NhaC (functions in Na+ extrusion at lower pH values and in pH homeostasis at pH 10 under Na+-limiting conditions) (Liew et al., 2007).BacteriaG1-NhaC of Bacillus sp. G1 (Q0PHV8)
  Substrates: sodium(1+), hydron
  Protein: Q0PHV8 - G1-NhaC - Bacillus sp. G1 - 11 TMS - Cell membrane / Multi-pass membrane protein
  PMIDs: 17937670
  Pfam: PF03553

2.A.35.2.5  Putative transporterBacteriaPutative transporter of Enterococcus faecalis (gi 29342485)
  Protein: Q838P8 - Putative transporters - Enterococcus faecalis (Streptococcus faecalis) - 15 TMS - Membrane / Multi-pass membrane protein
  PMIDs: 12663927